Organism: Salmonella arizonae (strain ATCC BAA-731 / CDC346-86 / RSK2980)

Sub-pathway: nicotinate D-ribonucleotide from nicotinate
Step 1 of 1: Nicotinate phosphoribosyltransferase, gene pncB (SARI_01957), UniProt A9MHU8, EC 6.3.4.21
  5-phospho-alpha-D-ribose 1-diphosphate + nicotinate + ATP + H2O = nicotinate beta-D-ribonucleotide + ADP + phosphate + diphosphate [RHEA:36163]
  Function: Catalyzes the synthesis of beta-nicotinate D-ribonucleotide from nicotinate and 5-phospho-D-ribose 1-phosphate at the expense of ATP.
  Evidence for the pathway: by sequence model

Sub-pathway: deamido-NAD(+) from nicotinate D-ribonucleotide
Step 1 of 1: Probable nicotinate-nucleotide adenylyltransferase, gene nadD (SARI_02287), UniProt A9MKD1, EC 2.7.7.18
  nicotinate beta-D-ribonucleotide + ATP + H(+) = deamido-NAD(+) + diphosphate [RHEA:22860]
  Evidence for the pathway: by sequence model

Sub-pathway: NAD(+) from deamido-NAD(+) (ammonia route)
Step 1 of 1: NH(3)-dependent NAD(+) synthetase, gene nadE (SARI_01668), UniProt A9MFF4, EC 6.3.1.5
  deamido-NAD(+) + NH4(+) + ATP = AMP + diphosphate + NAD(+) + H(+) [RHEA:21188]
  Function: Catalyzes the ATP-dependent amidation of deamido-NAD to form NAD. Uses ammonia as a nitrogen source.
  Evidence for the pathway: by sequence model

Pathway: NAD(+) biosynthesis (cofactor biosynthesis) in Salmonella arizonae (strain ATCC BAA-731 / CDC346-86 / RSK2980).
